Enzyme: pancreatic ribonuclease
EC 4.6.1.18
Class: Lyases > Phosphorus-oxygen lyases > Phosphorus-oxygen lyases (only sub-subclass identified to date)
Systematic name: RNA lyase ([RNA]-3'-cytidine/uridine-3'-phosphate and 5'-hydroxy-ribonucleotide-3'-[RNA] producing)
Also called: RNase; RNase I; RNase A; pancreatic RNase; ribonuclease I; endoribonuclease I; ribonucleic phosphatase; alkaline ribonuclease; ribonuclease; gene S glycoproteins; Ceratitis capitata alkaline ribonuclease; SLSG glycoproteins; gene S locus-specific glycoproteins; S-genotype-asssocd. glycoproteins; ribonucleate 3'-pyrimidino-oligonucleotidohydrolase

Reaction
- (1) an [RNA] containing cytidine + H2O = an [RNA]-3'-cytidine-3'-phosphate + a 5'-hydroxy-ribonucleotide-3'-[RNA] (overall reaction)
- (1a) an [RNA] containing cytidine = an [RNA]-3'-cytidine-2',3'-cyclophosphate + a 5'-hydroxy-ribonucleotide-3'-[RNA]
- (1b) an [RNA]-3'-cytidine-2',3'-cyclophosphate + H2O = an [RNA]-3'-cytidine-3'-phosphate
- (2) an [RNA] containing uridine + H2O = an [RNA]-3'-uridine-3'-phosphate + a 5'-hydroxy-ribonucleotide-3'-[RNA]
- (2a) an [RNA] containing uridine = an [RNA]-3'-uridine-2',3'-cyclophosphate + a 5'-hydroxy-ribonucleotide-3'-[RNA]
- (2b) an [RNA]-3'-uridine-2',3'-cyclophosphate + H2O = an [RNA]-3'-uridine-3'-phosphate

Substrates
- [RNA] containing cytidine; H2O; [RNA]-3'-cytidine-2',3'-cyclophosphate; [RNA] containing uridine; [RNA]-3'-uridine-2',3'-cyclophosphate

Products
- [RNA]-3'-cytidine-3'-phosphate; 5'-hydroxy-ribonucleotide-3'-[RNA]; [RNA]-3'-cytidine-2',3'-cyclophosphate; [RNA]-3'-uridine-3'-phosphate; [RNA]-3'-uridine-2',3'-cyclophosphate

Comment
- Specifically cleaves at the 3'-side of pyrimidine (uracil or cytosine) phosphate bonds in RNA. The reaction takes place in two steps, with the 2',3'-cyclic phosphodiester intermediates released from the enzyme at the completion of the first step. Hydrolysis of these cyclic compounds occurs at a much slower rate through a reversal of the first step, in which the -OH group of water substitutes for the 2'-OH group of the ribose used in the first step, and does not take place until essentially all the susceptible 3',5'-phosphodiester bonds have been cyclised. The enzyme can act as an endo- or exo ribonuclease.

Orthologs
- pancreatic ribonuclease (RNASE1_2, K01168): human RNASE1, RNASE2

History
- EC 4.6.1.18 created 1972 as EC 3.1.4.22, transferred 1978 to EC 3.1.27.5, modified 1981, transferred 2018 to EC 4.6.1.18

References
- Anfinsen CB and White FH Jr. The ribonucleases: occurrence, structure, and properties. In: Boyer PD, Lardy H, Myrback K (eds). The Enzymes. 2nd ed. Vol. 5. New York: Academic Press; 1961. p. 95-122.
- BEARD JR and RAZZELL WE. PURIFICATION OF ALKALINE RIBONUCLEASE II FROM MITOCHONDRIAL AND SOLUBLE FRACTIONS OF LIVER. J Biol Chem 239:4186-93 (1964) PMID:14247667
- Cannistraro VJ and Kennell D. Purification and characterization of ribonuclease M and mRNA degradation in Escherichia coli. Eur J Biochem 181:363-70 (1989) PMID:2653829
- Cuchillo CM et al. The role of 2',3'-cyclic phosphodiesters in the bovine pancreatic ribonuclease A  catalysed cleavage of RNA: intermediates or products? FEBS Lett 333:207-10 (1993) PMID:7693511
- Loverix S et al. Reconsidering the energetics of ribonuclease catalysed RNA hydrolysis. Eur J Biochem 257:286-90 (1998) PMID:9799130
